Simplified representation showing the interplay between the major signaling cascades activated by tyrosine kinase receptors (RTKs) and TSH-Receptor (TSH-R)
The Emerging Role of Insulin Receptor Isoforms in Thyroid Cancer: Clinical Implications and New Perspectives. Veronica Vella, et al. Int J Mol Sci. 2018 Dec;19(12):3814. PMC6321330, F1

A simplified representation showing the interplay between the major signaling cascades activated by tyrosine kinase receptors (RTKs) and TSH-Receptor (TSH-R). Activation of TSH-R on the cell surface by TSH results in the activation of two major classes of G proteins, namely Gαq and Gαs. Gαs, through the second messenger, cAMP, activates the major signaling pathway PKA/Mek/Erk. In addition, PKA may directly stimulate transcription factors in the nucleus, resulting in the activation of target genes involved in thyroid follicular cells function, growth, and survival. Gαq activates the signaling cascades PKC/Ras/Raf/ERK/p90RSK, PI3-K/AKT/mTOR/p70S6k, and PKC/NFkB. RTKs (i.e., Met, IR-A, DDR1, IGF-1R and HR-A) directly or via IRSs, induce MAPK (Ras/Raf/Mek/Erk) and PI3-K/AKT/mTOR/p70S6k signaling cascades. All these pathways interact with each other, resulting in a multitude of cross-talks. MAPK and PI3-K cascades are common to both TSH-R and RTKs downstream-mediated signaling, and are represented with big arrows, as they are the major players of follicular cell proliferation.

Possible Homo sapiens genes, matched automatically to the figure's text: DDR1, TSHR, MTOR
